Type: synthetic organic

Targets:
cyclin dependent kinase 2 [CDK2] (inhibitor, inhibition; pKi 9.3; human; PMID 22289061)
protein tyrosine kinase 2 beta [PTK2B] (inhibitor, inhibition; pKi 6.0; human; PMID 22289061)
zeta chain of T cell receptor associated protein kinase 70 [ZAP70] (inhibitor, inhibition; pKi 5.6; human; PMID 22289061)

Ligand: aloisine